# Transferred to 3.4.23.22
EC 3.4.23.10
Class: Hydrolases > Acting on peptide bonds (peptidases) > Aspartic endopeptidases

Comment:
* Transferred entry: Endothia acid proteinase. Now EC 3.4.23.22, endothiapepsin

History:
* EC 3.4.23.10 created 1972, modified 1981, deleted 1978 [transferred to EC 3.4.23.6, deleted 1992]
